monolignol glucosides biosynthesis (MetaCyc pathway)

8 reactions in ModelSEED biochemistry, ordered through shared intermediates.

1. UDP-glucose + Sinapyl alcohol => UDP + H+ + Syringin
  UDPglucose:coniferyl-alcohol 4'-beta-D-glucosyltransferase, rxn02575; EC 2.4.1.111; dG'0 -18.4 +/- 0.5 kcal/mol (eQuilibrator)
2. Sinapyl alcohol + UDP-GLUCOSE => UDP + H+ + Syringin
  RXN-90.c, rxn25285; EC 2.4.1.111; dG'0 -19.1 +/- 0.4 kcal/mol (eQuilibrator)
3. Ferulaldehyde + UDP-GLUCOSE => UDP + H+ + coniferaldehyde glucoside
  RXN-91.c, rxn25370; EC 2.4.1.-; dG'0 -17.5 +/- 0.5 kcal/mol (eQuilibrator)
4. UDP-glucose + Ferulaldehyde => UDP + H+ + coniferaldehyde glucoside
  RXN-91.c.metaexp.CPD-12575, rxn25371; EC 2.4.1.-; dG'0 -16.8 +/- 0.6 kcal/mol (eQuilibrator)
5. Sinapaldehyde + UDP-GLUCOSE => UDP + H+ + sinapaldehyde glucoside
  RXN-92.c, rxn25440; EC 2.4.1.-; dG'0 -19.1 +/- 0.4 kcal/mol (eQuilibrator)
6. UDP-glucose + Sinapaldehyde => UDP + H+ + sinapaldehyde glucoside
  RXN-92.c.metaexp.CPD-12575, rxn25441; EC 2.4.1.-; dG'0 -18.4 +/- 0.5 kcal/mol (eQuilibrator)
7. Dihydroconiferyl alcohol + UDP-GLUCOSE => UDP + H+ + dihydroconiferyl alcohol glucoside
  RXN-95.c, rxn25629; EC 2.4.1.-; dG'0 -19.1 +/- 0.4 kcal/mol (eQuilibrator)
8. UDP-glucose + Dihydroconiferyl alcohol => UDP + H+ + dihydroconiferyl alcohol glucoside
  RXN-95.c.metaexp.CPD-12575, rxn25630; EC 2.4.1.-; dG'0 -18.4 +/- 0.5 kcal/mol (eQuilibrator)

Classes: Lignin Biosynthesis; Metabolic Clusters; Phenylpropanoid Derivative Biosynthesis; Secondary Metabolite Biosynthesis